MNXR171169: reaction in the MetaNetX namespace

Reaction: NADH + rifamycin SV + O2 = rifamycin SV para-naphthoquinone carboxamide + NAD(+) + H2O
Mass and charge balanced.
Compounds:
- NADH (MNXM10; chebi:57945), C21H27N7O14P2, charge -2, SMILES NC(=O)C1=CN([C@@H]2O[C@H](COP(=O)([O-])OP(=O)([O-])OC[C@H]3O[C@@H](N4C=NC5=C4N=CN=C5N)[C@H](O)[C@@H]3O)[C@@H](O)[C@H]2O)C=CC1
- rifamycin SV (MNXM1363979; chebi:84571), C37H46NO12, charge -1, SMILES CO[C@H]1/C=C/O[C@@]2(C)OC3=C(C2=O)C2=C(C([O-])=C3C)C(O)=C(C=C2O)NC(=O)/C(C)=C\C=C\[C@H](C)[C@H](O)[C@@H](C)[C@@H](O)[C@@H](C)[C@H](OC(C)=O)[C@@H]1C
- O2 (MNXM735438; chebi:15379), O2, charge 0, SMILES O=O
- rifamycin SV para-naphthoquinone carboxamide (MNXM746821; chebi:142728), C37H45NO13, charge -2, SMILES CO[C@@H](/C=C/O[C@@]1(C)OC2=C(C1=O)C1=C(C(=O)C([O-])=CC1=O)C([O-])=C2C)[C@@H](C)[C@@H](OC(C)=O)[C@H](C)[C@H](O)[C@H](C)[C@@H](O)[C@@H](C)/C=C/C=C(/C)C(N)=O
- NAD(+) (MNXM8; chebi:57540), C21H26N7O14P2, charge -1, SMILES NC(=O)C1=CC=C[N+]([C@@H]2O[C@H](COP(=O)([O-])OP(=O)([O-])OC[C@H]3O[C@@H](N4C=NC5=C4N=CN=C5N)[C@H](O)[C@@H]3O)[C@@H](O)[C@H]2O)=C1
- H2O (WATER; mnx:WATER), H2O, charge 0, SMILES [H]O[H]

The same reaction in each source database:
- Rhea 58688: rifamycin SV + NADH + O2 = rifamycin SV para-naphthoquinone carboxamide + NAD(+) + H2O
